Pathway: glycolysis
Organism: Mycobacterium intracellulare

Class: Carbohydrate degradation

Sub-pathway: pyruvate from D-glyceraldehyde 3-phosphate
Step 5 of 5: Pyruvate kinase, gene pyk, UniProt P94939, EC 2.7.1.40
  pyruvate + ATP = phosphoenolpyruvate + ADP + H(+) [RHEA:18157]
  Cofactors: Mg(2+), K(+)
